Reaction: decanoate + NADPH = (2E)-geranial + NADP(+) + H2O
Not balanced or not checked.

The same reaction in each source database:
- ModelSEED: H2O + NADP + 2 H+ + Geranial = NADPH + Decanoate

Names: aldehyde dehydrogenase [NAD(P)+]; ALDEHYDE-DEHYDROGENASE-NADORNOP+-RXN.c.metaexp.CPD-3617_GERANIAL_NADP_NADPH; ALDH; aldehyde:NAD(P)+ oxidoreductase; aldehyde dehydrogenase [NAD(P)(+)]
EC numbers: 1.2.1.5 (aldehyde dehydrogenase [NAD(P)(+)])
Source identifiers: ModelSEED rxn36506
MetaNetX MNXR181821
